A compound

Properties
Formula: C31H41ClN2O8
Exact mass: 604.2551
Mol weight: 605.12

Reactions
N-Demethyl-desepoxymaytansinol + 2-Methylpropanoyl-CoA <=> this compound + CoA (R09854)
this compound <=> N-Demethylansamitocin P-3 (R09855)

Pathways
Biosynthesis of ansamycins (map01051)
Biosynthesis of secondary metabolites (map01110)

Classification
Lipids > PK  Polyketides > PK05 Ansamycins and related polyketides

The compound described above: N-Demethyl-desepoxyansamitocin P-3
KEGG compound C20137
Also called: N-Demethyl-desepoxy-AP-3

Cross-references
PubChem: 135626597
ChEBI: 138882
